MNXR114912: thioredoxin-dependent peroxiredoxin

Reaction: an oxidized thioredoxin (MNXM729078) + an alcohol (MNXM730846) + H2O (WATER) = a hydroperoxy-fatty-acyl-[lipid] (MNXM730048) + a reduced thioredoxin (MNXM741335)
Not balanced or not checked.
Compounds:
- an oxidized thioredoxin (MNXM729078; metacycM:Ox-Thioredoxin), C10H12N4O4S2*4, charge 0, SMILES [*]NC1CSSCC(C([*])=O)NC(=O)C([*])NC(=O)C([*])NC1=O
- an alcohol (MNXM730846; metacycM:Alcohols), H4O*, charge 0, SMILES [H]O[*]([H])([H])[H]
- H2O (WATER; mnx:WATER), H2O, charge 0, SMILES [H]O[H]
- a hydroperoxy-fatty-acyl-[lipid] (MNXM730048; metacycM:A-LIPID-HYDROPEROXIDE), H4O2*, charge 0, SMILES [H]OO[*]([H])([H])[H]
- a reduced thioredoxin (MNXM741335; metacycM:Red-Thioredoxin), C10H14N4O4S2*4, charge 0, SMILES [*]NC(CS)C(=O)NC([*])C(=O)NC([*])C(=O)NC(CS)C([*])=O
EC numbers: 1.11.1.24 (thioredoxin-dependent peroxiredoxin)

The same reaction in each source database:
- MetaCyc 1.11.1.15-RXN: a reduced thioredoxin + an organic hydroperoxide => an oxidized thioredoxin + H2O + an alcohol
- MetaCyc RXN-22617: a reduced thioredoxin + an organic hydroperoxide => an oxidized thioredoxin + H2O + an alcohol
